Data on one enzyme class from the literature (BRENDA)
Reaction: L-2-amino-4-chloropent-4-enoate + H2O = 2-oxopent-4-enoate + chloride + NH3

Natural substrates and products:
- detoxication reaction of L-2-amino-4-chloro-4-pentenoic acid, constitutive enzyme; Proteus mirabilis [Moriguchi 1987]

Substrates and products:
- L-2-amino-4-chloro-4-pentenoic acid + H2O -> 2-oxo-4-pentenoic acid + chloride + NH3; Proteus mirabilis [Moriguchi 1987]

Activators (+):
- effect of carbon and nitrogen sources on enzyme formation; Proteus mirabilis [Moriguchi 1987]

Specific activity:
- 0.00176 µmol/min/mg (cell-free extract); Proteus mirabilis [Moriguchi 1987]
- 0.00556 µmol/min/mg (membrane fraction); Proteus mirabilis [Moriguchi 1987]
- 0.00609 µmol/min/mg (solubilized fraction); Proteus mirabilis [Moriguchi 1987]

pH optimum:
- 8 (assay at); Proteus mirabilis [Moriguchi 1987]

Temperature optimum:
- 30 °C (assay at); Proteus mirabilis [Moriguchi 1987]

Purification:
- partial; Proteus mirabilis [Moriguchi 1987]

Enzyme: EC 4.5.1.4: L-2-amino-4-chloropent-4-enoate dehydrochlorinase.
Class: Lyases > Carbon-halide lyases > Carbon-halide lyases (only sub-subclass identified to date)
Synonyms: dehalogenase, L-2-amino-4-chloro-4-pentenoate, L-2-amino-4-chloro-4-pentenoate dehalogenase
Protein:
- IFO 3849; Proteus mirabilis [Moriguchi 1987]

References:
[Moriguchi 1987] Moriguchi, M.; Hoshino, S.; Hatanaka, S.I. Dehalogenation and deamination of L-2-amino-4-chloro-4-pentenoic acid by Proteus mirabilis (1987), Agric. Biol. Chem., 51, 3295-3299.